One subsystem of OptFlux repository model iLB1027, a genome-scale metabolic model of an organism that the file does not name: 25 reactions and 27 genes.
The model file names no subsystems; reactions are grouped by the subsystem or pathway that their identifiers have in BiGG, VMH, KEGG or MetaCyc, so a group may be only a fragment of its pathway.

1. gamma-Glutamylcysteine synthase, EC 6.3.2.2
   L-Cysteine + ATP + L-Glutamate -> gamma-L-Glutamyl-L-cysteine + H+ + ADP + Phosphate  (chloroplast)
   Genes: G_310058

2. Pyridoxal 5-phosphate synthase, EC 4.3.3.6
   D-Ribulose 5-phosphate + D-Glyceraldehyde 3-phosphate + L-Glutamine -> H+ + Pyridoxal phosphate + Phosphate + L-Glutamate + 3 H2O  (cytoplasm)
   Genes: G_300672 and G_302913

3. 7,8-dihydropteroate:L-glutamate ligase (ADP-forming), EC 6.3.2.12, 6.3.2.17
   ATP + L-Glutamate + Dihydropteroate -> ADP + H+ + 7,8-Dihydrofolate + Phosphate  (cytoplasm)
   Genes: G_308751

4. Pyridoxal-5-phosphate phosphohydrolase, EC 3.1.3.74
   Pyridoxal phosphate + H2O -> Phosphate + Pyridoxal  (cytoplasm)
   Genes: G_302248 or G_302054

5. ATP:pyridoxal 5'-phosphotransferase, EC 2.7.1.35
   ATP + Pyridoxal -> ADP + H+ + Pyridoxal phosphate  (cytoplasm)
   Genes: G_304972

6. 5-amino-6-(5-phosphoribosylamino)uracil reductase, EC 1.1.1.193
   5-Amino-6-(5-phosphoribosylamino)uracil + H+ + NADPH -> 5-Amino-6-(5-phosphoribitylamino)uracil + NADP+  (chloroplast)
   Genes: G_307683

7. Pyrimidine phosphatase, EC 3.1.3.-, 3.1.3.104
   H2O + 5-Amino-6-(5-phosphoribitylamino)uracil -> 4-(1-D-Ribitylamino)-5-aminouracil + Phosphate  (chloroplast)
   Genes: G_300206

8. Riboflavin kinase, EC 2.7.1.26
   ATP + Riboflavin -> ADP + H+ + Flavin mononucleotide  (cytoplasm)
   Genes: G_308526

9. Nicotinate-nucleotide diphosphorylase (carboxylating), EC 2.4.2.19
   2 H+ + Quinolinate + 5-Phospho-alpha-D-ribose 1-diphosphate -> CO2 + Diphosphate + Nicotinate D-ribonucleotide  (cytoplasm)
   Genes: G_301178

10. NAD kinase, EC 2.7.1.23
   ATP + NAD+ -> ADP + NADP+ + H+  (mitochondrion)
   Genes: G_303970

11. chorismate:L-glutamine aminotransferase, EC 2.6.1.85
   L-Glutamine + Chorismate -> L-Glutamate + 4-Amino-4-deoxychorismate  (cytoplasm)
   Genes: G_302077 or G_310292

12. aminodeoxychorismate lyase, EC 4.1.3.38
   4-Amino-4-deoxychorismate -> H+ + 4-Aminobenzoate + Pyruvate  (cytoplasm)
   Genes: G_309765

13. ATP:GTP 3"-diphosphotransferase, EC 2.7.6.5
   ATP + GTP -> Guanosine 3'-diphosphate 5'-triphosphate + AMP  (cytoplasm)
   Genes: G_303647

14. Thiamine-pyrophosphokinase, EC 2.7.4.16
   ATP + Thiamine -> Thiamin diphosphate + H+ + AMP  (cytoplasm)
   Genes: G_312056

15. Dephospho-CoA kinase, EC 2.7.1.24
   ATP + Dephospho-CoA -> ADP + H+ + CoA  (cytoplasm)
   Genes: G_300784

16. coproporphyrinogen III oxidase (O2 required), EC 1.3.3.3
   2 H+ + Coproporphyrinogen III + 2 Oxygen -> 2 CO2 + 2 Hydrogen peroxide + Protoporphyrinogen IX  (chloroplast)
   Genes: (G_309724 or G_308007) or G_300595

17. protoporphyrinogen IX oxidase, EC 1.3.3.4
   Protoporphyrinogen IX + 3 Oxygen -> Protoporphyrin + 3 Hydrogen peroxide  (chloroplast)
   Genes: G_301246

18. 1-deoxy-D-xylulose 5-phosphate synthase, EC 2.2.1.7
   Pyruvate + H+ + D-Glyceraldehyde 3-phosphate -> CO2 + 1-Deoxy-D-xylulose 5-phosphate  (chloroplast)
   Genes: G_302101

19. 5"-Deoxyadenosine nuclosidase
   H2O + 5"-Deoxyadenosine -> 5"-Deoxyribose + Adenine  (cytoplasm)

20. Glutamyl-tRNA reductase, EC 1.2.1.70
   H+ + L-Glutamyl-tRNA(Glu) + NADPH -> L-Glutamate 1-semialdehyde + tRNA(Glu) + NADP+  (chloroplast)
   Genes: G_305376

21. 2-C-methyl-D-erythritol 2,4-cyclodiphosphate synthase, EC 4.6.1.12
   2-Phospho-4-(cytidine 5'-diphospho)-2-C-methyl-D-erythritol -> CMP + 2-C-Methyl-D-erythritol 2,4-cyclodiphosphate  (chloroplast)
   Genes: G_311998

22. Pantothenate kinase, EC 2.7.1.33
   ATP + Pantothenate -> ADP + D-4'-Phosphopantothenate + H+  (mitochondrion)
   Genes: G_310746

23. Pyridoxamine-5-phosphate:oxygen oxidoreductase (deaminating), EC 1.4.3.5
   Pyridoxamine phosphate + Oxygen + H2O -> Hydrogen peroxide + Pyridoxal phosphate + NH4+  (cytoplasm)
   Genes: G_310444

24. ATP:pyridoxine 5'-phosphotransferase, EC 2.7.1.35
   ATP + Pyridoxine -> ADP + H+ + Pyridoxine phosphate  (cytoplasm)
   Genes: G_304972

25. Pyridoxine-5-phosphate phosphohydrolase, EC 3.1.3.74
   Pyridoxine phosphate + H2O -> Phosphate + Pyridoxine  (cytoplasm)
   Genes: G_302248 or G_302054

Subsystem: Cofactor and Prosthetic Group Biosynthesis